NPS R-467
Rattus norvegicus, Comparative Toxicogenomics Database, MeSH C111654

Interactions in context:
- NPS R-467 promotes the reaction [Spermine binds to and results in increased activity of CASR protein] (PMID 11071898)
- NPS R-467 inhibits the reaction [Furosemide results in increased expression of PTH protein] (PMID 15086907)
